666-15 compound
Homo sapiens, Comparative Toxicogenomics Database, MeSH C000621942

666-15 compound results in decreased activity of protein:
- CREB1 (PMID 26023867)

Interactions in context:
- 666-15 compound inhibits the reaction [Yindan Xinnaotong results in increased expression of BDNF protein] (PMID 40819643)
- 666-15 compound inhibits the reaction [Yindan Xinnaotong results in increased expression of CREB1 protein] (PMID 40819643)
- 666-15 compound inhibits the reaction [Colforsin results in increased expression of NR4A2 mRNA] (PMID 26023867)
- 666-15 compound inhibits the reaction [Yindan Xinnaotong results in increased expression of VEGFA protein] (PMID 40819643)

Effects on cell and tissue processes:
- 666-15 compound results in decreased cellular metabolic process, in A549 Cells (PMID 26023867)
- 666-15 compound results in decreased cellular metabolic process, in MCF-7 Cells (PMID 26023867)
- 666-15 compound results in decreased cellular metabolic process, in Breast, Cell Line, Tumor (PMID 26023867)
- 666-15 compound inhibits the reaction [[pyrachlostrobin co-treated with INS protein co-treated with 1-Methyl-3-isobutylxanthine co-treated with Glucose] results in increased triglyceride biosynthetic process], in 3T3-L1 Cells (PMID 29127035)
- 666-15 compound inhibits the reaction [[Rosiglitazone co-treated with INS protein co-treated with 1-Methyl-3-isobutylxanthine co-treated with Glucose] results in increased triglyceride biosynthetic process], in 3T3-L1 Cells (PMID 29127035)
